Trehalose degradation in Shigella boydii serotype 18 (strain CDC 3083-94 / BS512)

Class: Glycan degradation

Sub-pathway: D-glucose from alpha,alpha-trehalose
Step 1 of 1: Cytoplasmic trehalase, gene treF (SbBS512_E3922), UniProt B2U4I7, EC 3.2.1.28
  alpha,alpha-trehalose + H2O = alpha-D-glucose + beta-D-glucose [RHEA:32675]
  Location: Cytoplasm
  Evidence for the pathway: by sequence model
